Organism: Homo sapiens
Source: miRTarBase
Content: experimentally tested microRNA to target interactions; genes are those of the organism named

Weak evidence from HITS-CLIP, PMID 19536157 (13):
- APC2 (APC regulator of Wnt signaling pathway 2)
- COL14A1 (collagen type XIV alpha 1 chain)
- FADS1 (fatty acid desaturase 1)
- FPGS (folylpolyglutamate synthase)
- GLG1 (golgi glycoprotein 1)
- MTG1 (mitochondrial ribosome associated GTPase 1)
- PEX16 (peroxisomal biogenesis factor 16)
- PGK1 (phosphoglycerate kinase 1)
- SAPCD2 (suppressor APC domain containing 2)
- SLC22A12 (solute carrier family 22 member 12)
- WDR33 (WD repeat domain 33)
- WIPF2 (WAS/WASL interacting protein family member 2)
- ZDHHC8 (zDHHC palmitoyltransferase 8)

Weak evidence from HITS-CLIP, PMID 23313552 (6):
SCAI, CCND1, SETD1A, HPSE, MDGA1, RIMKLB

Weak evidence from HITS-CLIP, PMID 23824327 (6):
HMGA1, KCNK10, PDLIM5, TIPE1, TOR1B, WDR5

Weak evidence from HITS-CLIP, PMID 27418678 (1):
- BOD1 (biorientation of chromosomes in cell division 1)

Weak evidence from HITS-CLIP, PMID 28735896 (3):
CEACAM19, ITPA, ARHGAP31

Weak evidence from PAR-CLIP, PMID 20371350 (4):
ATG2A, GHITM, PPP3CB, IFRD2

Weak evidence from PAR-CLIP, PMID 21572407 (4):
- PTPDC1 (protein tyrosine phosphatase domain containing 1)
- YTHDC1 (YTH N6-methyladenosine RNA binding protein C1)
- DYNLL2 (dynein light chain LC8-type 2)
- GTF2A1 (general transcription factor IIA subunit 1)

Weak evidence from PAR-CLIP, PMID 22012620 (6):
CMSS1, NHLRC4, PRSS42P, PABPN1L, SLC35F6, VPS4A

Weak evidence from PAR-CLIP, PMID 22291592 (3):
- ANKRD65 (ankyrin repeat domain 65)
- DPY19L1 (dpy-19 like C-mannosyltransferase 1)
- G6PC1 (glucose-6-phosphatase catalytic subunit 1)

Weak evidence from PAR-CLIP, PMID 23446348 (4):
- ABCC5 (ATP binding cassette subfamily C member 5)
- ADH1B (alcohol dehydrogenase 1B (class I), beta polypeptide)
- KMT2D (lysine methyltransferase 2D)
- POLR3G (RNA polymerase III subunit G)

Weak evidence from PAR-CLIP, PMID 23592263 (5):
- CAD (carbamoyl-phosphate synthetase 2, aspartate transcarbamylase, and dihydroorotase)
- CES3 (carboxylesterase 3)
- EFNA1 (ephrin A1)
- RBM14 (RNA binding motif protein 14)
- SHOC2 (SHOC2 leucine rich repeat scaffold protein)

Weak evidence from PAR-CLIP, PMID 23708386 (2):
METTL24, RELT

Weak evidence from PAR-CLIP, PMID 24398324 (4):
- AGRN (agrin)
- EPAS1 (endothelial PAS domain protein 1)
- MKNK2 (MAPK interacting serine/threonine kinase 2)
- PIAS4 (protein inhibitor of activated STAT 4)

Weak evidence from PAR-CLIP, PMID 26701625 (2):
- PXDC1 (PX domain containing 1)
- EIF4G1 (eukaryotic translation initiation factor 4 gamma 1)

Weak evidence from PAR-CLIP, PMID 27292025 (2):
CENPI, TERT

microRNA: hsa-miR-4758-3p
